MNXR185429: reaction in the MetaNetX namespace

Reaction: 3-(1-hydroxyethyl)chlorophyllide a (MNXM1108427) + ATP (MNXM3) + 2 Reduced-ferredoxins (MNXM681091) + H2O (WATER) = ADP (MNXM40333) + 2 Oxidized-ferredoxins (MNXM588581) + 2-desacetyl-2-hydroxyethyl bacteriochlorophyllide a, (MNXM740378) + phosphate (MNXM9)
Mass and charge balanced.
Compounds:
- 3-(1-hydroxyethyl)chlorophyllide a (MNXM1108427; chebi:81545), C35H36MgN4O6, charge 0, SMILES CCC1=C(C)C2=[N+]3C1=CC1=C(C)C4=C5C(=C6[C@@H](CCC(=O)O)[C@H](C)C7=[N+]6[Mg-2]3(N3C(=C7)C(C)=C(C(C)O)C3=C2)N15)[C@@H](C(=O)OC)C4=O
- ATP (MNXM3; chebi:30616), C10H12N5O13P3, charge -4, SMILES NC1=NC=NC2=C1N=CN2[C@@H]1O[C@H](COP(=O)([O-])OP(=O)([O-])OP(=O)([O-])[O-])[C@@H](O)[C@H]1O
- Reduced-ferredoxins (MNXM681091; seedM:cpd28082), Fe2S2*8, charge 5, SMILES [*][*][Fe+2]1([*][*])S[Fe+3]([*][*])([*][*])S1
- H2O (WATER; mnx:WATER), H2O, charge 0, SMILES [H]O[H]
- ADP (MNXM40333; chebi:456216), C10H12N5O10P2, charge -3, SMILES NC1=NC=NC2=C1N=CN2[C@@H]1O[C@H](COP(=O)([O-])OP(=O)([O-])[O-])[C@@H](O)[C@H]1O
- Oxidized-ferredoxins (MNXM588581; seedM:cpd27757), Fe2S2*8, charge 6, SMILES [*][*][Fe+3]1([*][*])S[Fe+3]([*][*])([*][*])S1
- 2-desacetyl-2-hydroxyethyl bacteriochlorophyllide a, (MNXM740378; seedM:cpd25549), C35H37MgN4O6, charge -1, SMILES CC[C@H]1C2=CC3=C(C)C4=C5C(=C6[C@@H](CCC(=O)[O-])[C@H](C)C7=CC8=C(C)C(C(C)O)=C9C=C([C@@H]1C)N2[Mg](N89)(N35)N76)C(C(=O)OC)C4=O
- phosphate (MNXM9; chebi:43474), HO4P, charge -2, SMILES [H]OP(=O)([O-])[O-]

The same reaction in each source database:
- ModelSEED rxn43914: ADP + Phosphate + 2-desacetyl-2-hydroxyethyl bacteriochlorophyllide a, + 2 Oxidized-ferredoxins = H2O + ATP + H+ + 3-Hydroxyethylchlorophyllide a + 2 Reduced-ferredoxins
